Organism: Salmonella schwarzengrund (strain CVM19633)

Member: Undecaprenyl phosphate-alpha-4-amino-4-deoxy-L-arabinose arabinosyl transferase, gene arnT (SeSA_A2529), UniProt B4TPI4, EC 2.4.2.43
  4-amino-4-deoxy-alpha-L-arabinopyranosyl di-trans,octa-cis-undecaprenyl phosphate + lipid IVA = lipid IIA + di-trans,octa-cis-undecaprenyl phosphate.
  Location: Cell inner membrane; Multi-pass membrane protein
  Evidence for the pathway: by sequence model

Pathway: 4-amino-4-deoxy-beta-L-arabinose-lipid A biosynthesis (lipopolysaccharide metabolism) in Salmonella schwarzengrund (strain CVM19633).
